Relations of Homo sapiens GSTK1 in HumanCyc, through Pathway Commons
These relations were computed from reaction records, so a cited paper may support only one of the underlying steps.

GSTK1 catalyses a step that follows the step catalysed by ESD [PMID 4436331]; ETHE1 [PMID 19136963, 23144459]; GSR [PMID 31912, 237878, 923580, 4380255, 4448168, 8244977 and 13 more]; GSS [PMID 7646467]; HAGH [PMID 8244977, 8550579, 9380738, 9705753, 9755286, 10409626 and 2 more]; N6AMT1 [PMID 21193388]; TRMT112 [PMID 21193388]; TST [PMID 25225291].
GSTK1 catalyses a step that precedes the step catalysed by CLCN6; SLC4A10; SLC4A8 [PMID 11133997].
GSTK1 controls consumption of 1-chloro-2,4-dinitrobenzene [PMID 14742434].
GSTK1 controls production of S-(2,4-dinitrophenyl)glutathione(1-) [PMID 14742434]; chloride.